narfl (ZFIN:ZDB-GENE-070209-119)
Organism: Danio rerio
Type: Gene Ontology causal activity model

Annotated activities:
- ciao3 acts causally upstream of or within sprouting angiogenesis [mutant phenotype: PMID 27835862]